MNXR193093: reaction in the MetaNetX namespace

Reaction: H(+) (MNXM1) + dehydrotomatidine (MNXM819449) + H2O (WATER) = 26-amino-furostanol (MNXM481851)
Mass and charge balanced.

The same reaction in each source database:
- MetaCyc RXN-21391: 26-amino-furostanol => dehydrotomatidine + H2O + H+
